MIR3672 (Homo sapiens): relations recorded in Comparative Toxicogenomics Database

MIR3672 is affected by chromium(6+) [PMID 35101437].